EC 3.1.21.6: CC-preferring endodeoxyribonuclease (BRENDA)
Reaction: Endonucleolytic cleavage to give 5'-phosphooligonucleotide end-products, with a preference for cleavage within the sequence CC
Class: Hydrolases > Acting on ester bonds > Endodeoxyribonucleases producing 5'-phosphomonoesters
Synonyms: Streptomyces glaucescens exocytoplasmic dodeoxyribonuclease, Nuclease, endodeoxyribo-, Deoxyriboendonuclease, DNA-adenine-transferase, endodeoxyribonuclease, endonuclease II, endonuclease NX, endonuclease T, Escherichia coli endonuclease II, Redoxyendonuclease, VirD1/D2 endonuclease, EC 3.1.4.30, R1Bm EN, R1Bm endonuclease

Protein:
- Streptomyces glaucescens, Bombyx mori [Aparicio 1992, Maita 2007]
- dsDNA-containing virus; Virus NYs-1 [Xia 1988]
- mc26 culture; Mycolicibacterium smegmatis [Mandal 2006]

Substrates and products:
- catalyzes the endonucleolytic cleavage of both the double- as well as the single-strand DNA non-specifically; Mycolicibacterium smegmatis [Mandal 2006]
- the enzyme does not cleave ssDNA and definitely does not cleave ssRNA or dsRNA; Virus NYs-1 [Xia 1988]
- 28S rDNA + H2O R1Bm EN cleaves both strands of the 28S rDNA sequence at the target site, 5'-A(G/C)(A/T)!(A/G)T-3' is the consensus sequence, thus cleavage site; products: (not stated); Bombyx mori [Maita 2007]
- covalently closed circular DNA pUC18 + H2O -> ?; Mycolicibacterium smegmatis [Mandal 2006]
- double-stranded DNA -> ? (preferably binds to the dinucleotide 5'-CC-3' and nicks DNA between both cytosines); Streptomyces glaucescens [Aparicio 1992]
- double-stranded DNA -> ? (the enzyme recognizes the sequence 5'-CC-3' and cleaves 5' to the first C. It cleaves 5'-CIIIC-3' sequences but not 5'-IIICC-3' sequences. The enzyme creates breaks in dsDNA whenever two 5-CC-3' sequences on opposite strands are close enough for the two strands to separate. When the 5'-CC-3' sequence on opposite strands are further apart only a portion of the strands separate); Virus NYs-1 [Xia 1988]
- lambda DNA + H2O -> ?; Mycolicibacterium smegmatis [Mandal 2006]
- Lambda DNA -> Double-stranded fragments between 7 and 24 bases with 5' and/or 3'-protruding single-stranded tails; Streptomyces glaucescens [Aparicio 1992]
- pBR322 DNA + H2O -> DNA fragments carrying phosphate groups at 5' ends and hydroxyl group at the 3' ends, respectively; Mycolicibacterium smegmatis [Mandal 2006]

Metals and ions:
- Mg2+ (required); Streptomyces glaucescens [Aparicio 1992]
- Mg2+ (required for activity, maximum activity at 2.5 mM); Mycolicibacterium smegmatis [Mandal 2006]
- Mn2+ (can replace Mg2+ showing better activity); Mycolicibacterium smegmatis [Mandal 2006]

Inhibitors (-):
- cytosine methylation does not inhibit; Streptomyces glaucescens [Aparicio 1992]
- not inhibited by Na+; Mycolicibacterium smegmatis [Mandal 2006]
- EDTA (chelates Mg2+, increasing Mg2+ concentrations can restore the activity of the enzyme); Mycolicibacterium smegmatis [Mandal 2006]
- K+; Mycolicibacterium smegmatis [Mandal 2006]

Specific activity:
- 18 µmol/min/mg (crude extract); Mycolicibacterium smegmatis [Mandal 2006]
- 9444 µmol/min/mg (521fold purified enzyme); Mycolicibacterium smegmatis [Mandal 2006]

Source tissue:
- Chlorella sp. strain NC64A cell infected with the dsDNA-containing virus NYs-1; Virus NYs-1 [Xia 1988]

Variants:
- D19A relative activity of bottom-strand cleavage is less than half that of top-strand cleavage, whereas activity of top-strand cleavage is more than 80% that of the wild-type; Bombyx mori [Maita 2007]
- E147A does not exhibit a significant reduction in nicking activity, compared with that of the wild-type; Bombyx mori [Maita 2007]
- E18A relative activity of bottom-strand cleavage is less than half that of top-strand cleavage, whereas activity of top-strand cleavage is more than 80% that of the wild-type; Bombyx mori [Maita 2007]
- H130A moderately decreased nicking activity; Bombyx mori [Maita 2007]
- H140A shows less than 20% of the wild-type activity for the cleavage of both strands, amounts of cleavage products are less than 1% of the total substrates; Bombyx mori [Maita 2007]
- H209A exhibits no detectable cleavage activity on the top or bottom strand of the oligonucleotide substrate; Bombyx mori [Maita 2007]
- H54A relative activity of bottom-strand cleavage is less than half that of top-strand cleavage, whereas activity of top-strand cleavage is more than 80% that of the wild-type; Bombyx mori [Maita 2007]
- H78A shows less than 20% of the wild-type activity for the cleavage of both strands, amounts of cleavage products are less than 1% of the total substrates; Bombyx mori [Maita 2007]
- K56A moderately decreased nicking activity; Bombyx mori [Maita 2007]
- N180A altered cleavage patterns, shows less than 20% of the wild-type activity for the cleavage of both strands, amounts of cleavage products are less than 1% of the total substrates; Bombyx mori [Maita 2007]
- Q97A shows less than 20% of the wild-type activity for the cleavage of both strands, amounts of cleavage products are less than 1% of the total substrates; Bombyx mori [Maita 2007]
- R139A shows less than 20% of the wild-type activity for the cleavage of both strands, amounts of cleavage products are less than 1% of the total substrates; Bombyx mori [Maita 2007]
- R144A shows less than 20% of the wild-type activity for the cleavage of both strands, amounts of cleavage products are less than 1% of the total substrates; Bombyx mori [Maita 2007]
- S206A relative activity of bottom-strand cleavage is less than half that of top-strand cleavage, whereas activity of top-strand cleavage is more than 80% that of the wild-type; Bombyx mori [Maita 2007]
- S43A does not exhibit a significant reduction in nicking activity, compared with that of the wild-type; Bombyx mori [Maita 2007]
- S99A does not exhibit a significant reduction in nicking activity, compared with that of the wild-type; Bombyx mori [Maita 2007]
- T178A shows less than 20% of the wild-type activity for the cleavage of both strands, amounts of cleavage products are less than 1% of the total substrates; Bombyx mori [Maita 2007]
- Y42A shows less than 20% of the wild-type activity for the cleavage of both strands, amounts of cleavage products are less than 1% of the total substrates; Bombyx mori [Maita 2007]
- Y98A altered cleavage patterns, shows less than 20% of the wild-type activity for the cleavage of both strands, amounts of cleavage products are less than 1% of the total substrates; Bombyx mori [Maita 2007]

Molecular weight:
- 22000 gel filtration; Bombyx mori [Maita 2007]
- 43000 Da (gel filtration); Mycolicibacterium smegmatis [Mandal 2006]

pH optimum:
- 7.2; Mycolicibacterium smegmatis [Mandal 2006]

Temperature optimum:
- 32 °C; Mycolicibacterium smegmatis [Mandal 2006]

Storage:
- 0°C, Tris-HCl buffer, pH 7.4, 10 mM EDTA, 10% glycerol, stable for at least 15 days; Mycolicibacterium smegmatis [Mandal 2006]

Crystal structure:
- by hanging drop vapor diffusion method, to 2.0 A resolution, belongs to space group P321 with unit cell parameters a = b = 141.3 A, c = 37.5 A, alpha = beta = 90°, gamma = 120°, has a beta-hairpin region (residues 176-183) at the edge of the DNA binding surface; Bombyx mori [Maita 2007]

Cloning:
- plasmid pR1EN and its mutant derivatives were transformed into Escherichia coli BL21(DE3)/pLysS strain; Bombyx mori [Maita 2007]

Purification:
- by nickel chelation chromatography and by gel filtration; Bombyx mori [Maita 2007]
- to near homogeneity, 521fold by gel filtration; Mycolicibacterium smegmatis [Mandal 2006]

Application:
- deoxyribonuclease is an endonuclease, but is not a restriction endonuclease; Mycolicibacterium smegmatis [Mandal 2006]
- important role of residues Y98 and N180 for the sequence recognition of R1Bm EN; Bombyx mori [Maita 2007]

Names used:
- Deoxyriboendonuclease; Mycolicibacterium smegmatis [Mandal 2006]
- R1Bm EN; Bombyx mori [Maita 2007]
- R1Bm endonuclease; Bombyx mori [Maita 2007]

References:
[Aparicio 1992] Aparicio, J.F.; Freije, J.M.P.; Lopez-Otin, C.; Cal, S.; Sanchez, J. A Streptomyces glaucens endodeoxyribonuclease which shows a strong preference for CC dinucleotide (1992), Eur. J. Biochem., 205, 695-699.
[Xia 1988] Xia, Y.; Morgan, R.; Schildkraut, I.; van Etten, J.L. A site-specific single strand endonuclease activity induced by NYs-1 virus infection of a Chlorella-like green alga (1988), Nucleic Acids Res., 16, 9477-9487.
[Mandal 2006] Mandal, P.; Chakraborty, P.; Sau, S.; Mandal, N.C. Purification and characterization of a deoxyriboendonuclease from Mycobacterium smegmatis (2006), J. Biochem. Mol. Biol., 39, 140-144.
[Maita 2007] Maita, N.; Aoyagi, H.; Osanai, M.; Shirakawa, M.; Fujiwara, H. Characterization of the sequence specificity of the R1Bm endonuclease domain by structural and biochemical studies (2007), Nucleic Acids Res., 35, 3918-3927.